Automatic matches of the figure's words to Homo sapiens gene names (unchecked): LDHD, FOXM1, G6PD, PDK1, MTOR, HIF1A, VHL

Caption: Monocarboxylate transporters 1 and 4 (MCT1/MCT4) mediate the efflux into the TME of lactate and H+ generated by glycolysis []. Sodium bicarbonate transport channels (NBCs) maintain the alkaline intracellular pH (pHi) through the transport of HCO−3[]. Carbonic anhydrases (CAIX/CAII) play a key role in two pathways (MCT and NBC), facilitating H+ distribution and HCO−3 production, respectively []. Na+/H+ exchangers release H+ into the TME through the influx of Na+ []. Cancer cells express vacuolar-ATPase (V-ATPase) on the cell surface through utilization of the a3 isoform, and this mediates the transport of cathepsins and H+ from lysosomes to the TME []. In cancer cells, inhibition of cellular respiration by pyruvate dehydrogenase kinase (PDK) and increased activity of glucose transporter 1 (GLUT1), that transports glucose into the cell, promote glycolysis (the Warburg effect) []. Forkhead box protein M1 (FOXM1) binds to the promoter of the mitochondrial D-lactate dehydrogenase (LDHD) gene and enhances the expression of LDHD that converts pyruvate to lactate []. Glucose-6-phosphate generates CO2 via glucose-6-phosphate dehydrogenase (G6PD) and the pentose-phosphate pathway (PPP) []. Mammalian target of rapamycin (mTOR) activation increases hypoxia-inducible factor (HIF)-1α translation []. During normoxia, HIF-1α binds to von Hippel–Lindau (VHL) and undergoes ubiquitination, resulting in proteasomal degradation of HIF-1 []. Abbreviations: HRE, hypoxia response element; OXPHOS, oxidative phosphorylation; pHe, extracellular pH; TCA, tricarboxylic acid cycle; Ub, ubiquitin.
Paper: VISTA: A Mediator of Quiescence and a Promising Target in Cancer Immunotherapy. Long Yuan, et al. Trends Immunol. ;42(3):209-227. PMC8088836, F4
Pathway figure: PH Regulation in the Tumor Microenvironment (TME)
